Pathway figure: Bu-Shen-Zhu-Yun decoction induces PRLR deubiquitination and JAK2/STAT5 activation via CSN5 in vitro
Paper: Bu-Shen-Zhu-Yun decoction induces PRLR deubiquitination and JAK2/STAT5 activation via CSN5 in vitro. Hua Feng, et al. Aging (Albany NY). 2021 Aug 31;13(16):20418-20437. PMC8436908, F9
Candidate Homo sapiens genes, from OCR of the figure and alias matching: COPS5, STAT5A, STAT5B, JAK2, PRLR, PTP4A3

Caption: The effects of BSZY-D on activating GATA 1 and CSN5, inducing PRLR deubiquitination and increasing the expressions of JAK2/STAT5 signaling pathway and kisspeptin. Hence, BSZY-D had an efficient role in HPRL infertility improvement.
